EC 3.1.3.2: acid phosphatase (BRENDA) (part 4 of 16)

Protein in Solanum lycopersicum: studied in [Paul 1987, Bozzo 2002, Schenk 2000, Bozzo 2004]; P83379, P83380 (P83379: SAP2; cultivar Moneymaker; P83380: SAP1; cultivar Moneymaker) [Bozzo 2006]; PAP1 (A0A0C5AJS1) (ecotype Nian Feng) [Suen 2015]
Natural substrates and products in Solanum lycopersicum: the enzyme scavenges phosphate from intracellular phosphate esters and might be involved in oxidative reagents metabolism [Bozzo 2004]
Substrates and products in Solanum lycopersicum: 1-naphthyl phosphate + H2O -> 1-naphthol + phosphate [Paul 1987, Schenk 2000]; 2-glycerophosphate + H2O -> glycerol + phosphate [Paul 1987]; 2-naphthyl phosphate + H2O -> 2-naphthol + phosphate [Paul 1987, Schenk 2000]; 3-glycerate phosphate + H2O -> glycerate + phosphate [Paul 1987]; alpha-glycerophosphate + H2O -> glycerol + phosphate [Paul 1987]; D-fructose 6-phosphate + H2O -> D-fructose + phosphate [Paul 1987]; D-ribose 5-phosphate + H2O -> D-ribose + phosphate [Paul 1987]; Glucose 6-phosphate + H2O -> Glucose + phosphate [Paul 1987]; glucuronate 6-phosphate + H2O -> glucuronate + phosphate [Paul 1987]; glyceraldehyde 3-phosphate + H2O -> glyceraldehyde + phosphate [Paul 1987]; p-nitrophenyl phosphate + H2O -> p-nitrophenol + phosphate [Paul 1987]; 1-naphthyl phosphate + H2O -> 1-naphthol + phosphate (reaction with SAP1 and SAP2) [Bozzo 2002]; 2-naphthyl phosphate + H2O -> 2-naphthol + phosphate (reaction with SAP1 and SAP2) [Bozzo 2002]; 3-phosphoglycerate + H2O -> glycerate + phosphate (reaction with SAP2, no activity with SAP1) [Bozzo 2002]; 4-nitrophenyl phosphate + H2O -> 4-nitrophenol + phosphate (reaction with SAP1 and SAP2) [Bozzo 2002]; 6-phospho-D-gluconate + H2O -> D-gluconate + phosphate (reaction with SAP2, no activity with SAP1) [Bozzo 2002]; ATP + H2O -> ? (reaction with SAP1 and SAP2) [Bozzo 2002]; diphosphate + H2O -> 2 phosphate (reaction with SAP2, no activity with SAP1) [Bozzo 2002]; glycerol 3-phosphate + H2O -> glycerol + phosphate (reaction with SAP2, no activity with SAP1) [Bozzo 2002]; GTP + H2O -> ? (reaction with SAP1 and SAP2) [Bozzo 2002]; SAP1 and SAP2 are multifunctional enzymes, the enzymes also exhibit significant peroxidase activity which is optimal at approximately pH 8.4 and insensitive to Mg2+ or molybdate [Bozzo 2002]; phenyl phosphate + H2O -> phenol + phosphate (reaction with SAP1 and SAP2) [Bozzo 2002]; phosphoenolpyruvate + H2O -> pyruvate + phosphate (reaction with SAP1 and SAP2) [Bozzo 2002]; phosphotyrosine + H2O -> tyrosine + phosphate (reaction with SAP2, no activity with SAP1) [Bozzo 2002]; tetrapolyphosphate + H2O -> ? (reaction with SAP1 and SAP2) [Bozzo 2002]; ADP + H2O -> ? [Schenk 2000]; ATP + H2O -> ? [Schenk 2000]; bis-(p-nitrophenyl)phosphate + H2O -> ? [Schenk 2000]; diphosphate + H2O -> 2 phosphate [Schenk 2000]; GDP + H2O -> ? [Schenk 2000]; GTP + H2O -> ? [Schenk 2000]; IDP + H2O -> ? [Schenk 2000]; enzyme also exhibits significant peroxidase activity, which is optimal at pH 9.0 and insensitive to Mg2+ or molybdate [Schenk 2000]
Substrates and products in Solanum lycopersicum: phenyl phosphate + H2O -> phenol + phosphate [Schenk 2000]; phosphoenolpyruvate + H2O -> pyruvate + phosphate [Schenk 2000]; phosphotyrosine + H2O -> ? [Schenk 2000]; pyridoxal 5'-phosphate + H2O -> pyridoxal + phosphate [Schenk 2000]; UTP + H2O -> ? [Schenk 2000]; 4-nitrophenyl phosphate + H2O -> 4-nitrophenol + phosphate [Bozzo 2004, Suen 2015]; substrate specificity, overview, the enzyme shows broad substrate specificity and exhibits peroxidase activity, EC 1.11.1.7, optimal at pH 9.0 and insensitive to Mg2+ and molydate [Bozzo 2004]; phosphoenolpyruvate + H2O -> pyruvate + phosphate (best substrate) [Bozzo 2004]
Metals and ions in Solanum lycopersicum: Ba2+ (5 mM, SAP1 is activated to 115% of control) [Bozzo 2002]; EDTA (5 mM, SAP1 is activated to 114% of control) [Bozzo 2002]; Mg2+ (5 mM, SAP1 is activated to 136% of control, SAP2 is activated to 181% of control) [Bozzo 2002]; Mn2+ (5 mM, SAP1 is activated to 113% of control) [Bozzo 2002]; MgCl2 (10 mM, 150% activated) [Schenk 2000]; MnCl2 (10 mM, 130% activated) [Schenk 2000]; Mg2+ (activates 150% at 10 mM) [Bozzo 2004]; Mn2+ (activates 130% at 10 mM) [Bozzo 2004]; the enzyme is not affected by BaCl2, CaCl2, CoCl2, KCl, NaCl, or EDTA [Bozzo 2004]
Activators (+) in Solanum lycopersicum: phosphate starvation induces the enzyme activity 4fold [Bozzo 2004]
Inhibitors (-) in Solanum lycopersicum: Ba2+ (5 mM, SAP2, 50% inhibition) [Bozzo 2002]; Ca2+ (5 mM, SAP2, 60% inhibition) [Bozzo 2002]; Co2+ (5 mM, SAP2, 95% inhibition) [Bozzo 2002]; Cu2+ (5 mM, SAP1, 91% inhibition) [Bozzo 2002]; EDTA (5 mM, SAP2, 71% inhibition) [Bozzo 2002]; F- [Bozzo 2002, Schenk 2000]; Mn2+ (5 mM, SAP2, 26% inhibition) [Bozzo 2002]; molybdate (competitive) [Bozzo 2002, Bozzo 2004]; SAP1 and SAP2 are not inhibited by tartrate [Bozzo 2002]; phosphate (mixed and competitive) [Bozzo 2002]; Zn2+ (5 mM, SAP2, complete inhibition of SAP1 and SAP2) [Bozzo 2002]; CuSO4 (10 mM, 88% inhibition) [Schenk 2000]; FeCl3 (10 mM, complete inhibition) [Schenk 2000]; molybdate [Schenk 2000]; phosphate [Schenk 2000]; vanadate [Schenk 2000]; ZnCl2 (10 mM, 99% inhibition) [Schenk 2000]; Cu2+ (99% inhibition at 10 mM) [Bozzo 2004]; Fe3+ (complete inhibition at 10 mM) [Bozzo 2004]; fluoride (mixed type) [Bozzo 2004]; the purple enzyme is insensitive to L-tartrate [Bozzo 2004]; phosphate (mixed type) [Bozzo 2004]; vanadate (mixed type) [Bozzo 2004]; Zn2+ (88% inhibition at 10 mM) [Bozzo 2004]
Ki in Solanum lycopersicum: 0.0002 mM for molybdate (pH 5.3, 25°C, SAP1 or SAP2) [Bozzo 2002]; 0.48 mM for F- (pH 5.3, 25°C, SAP1) [Bozzo 2002]; 0.95 mM for F- (pH 5.3, 25°C, SAP1) [Bozzo 2002]; 1.2 mM for phosphate (pH 5.3, 25°C, SAP1) [Bozzo 2002]; 1.3 mM for phosphate (pH 5.3, 25°C, SAP1) [Bozzo 2002]; 0.0002 mM for molybdate (pH 5.1) [Schenk 2000, Bozzo 2004]; 0.0004 mM for molybdate (pH 5.7) [Schenk 2000]; 0.0005 mM for molybdate (pH 6.2) [Schenk 2000]; 0.0065 mM for vanadate (pH 5.1) [Schenk 2000, Bozzo 2004]; 0.013 mM for vanadate (pH 5.7) [Schenk 2000]; 0.015 mM for vanadate (pH 6.2) [Schenk 2000]; 0.094 mM for F- (pH 5.1) [Schenk 2000]; 0.14 mM for phosphate (pH 5.7) [Schenk 2000]; 0.14 mM for F- (pH 5.7) [Schenk 2000]; 0.42 mM for phosphate (pH 5.7) [Schenk 2000]; 0.85 mM for F- (pH 6.2) [Schenk 2000]; 1.6 mM for phosphate (pH 5.1) [Schenk 2000, Bozzo 2004]; 0.094 mM for fluoride (pH 5.1) [Bozzo 2004]
KM in Solanum lycopersicum: 1.4 mM for phosphoenolpyruvate (pH 5.3, 25°C, SAP2) [Bozzo 2002]; 1.9 mM for Tetrapolyphosphate (pH 5.3, 25°C, SAP1) [Bozzo 2002]; 2.1 mM for phosphoenolpyruvate (pH 5.3, 25°C, SAP1) [Bozzo 2002]; 2.1 mM for Phenyl phosphate (pH 5.3, 25°C, SAP1) [Bozzo 2002]; 2.1 mM for phosphotyrosine (pH 5.3, 25°C, SAP2) [Bozzo 2002]; 2.9 mM for Tetrapolyphosphate (pH 5.3, 25°C, SAP2) [Bozzo 2002]; 3.3 mM for 4-nitrophenyl phosphate (pH 5.3, 25°C, SAP2) [Bozzo 2002]; 3.9 mM for 2-naphthyl phosphate (pH 5.3, 25°C, SAP1) [Bozzo 2002]; 4.1 mM for ATP (pH 5.3, 25°C, SAP1) [Bozzo 2002]; 4.5 mM for 6-phospho-D-gluconate [Bozzo 2002]; 4.5 mM for 4-nitrophenyl phosphate (pH 5.3, 25°C, SAP1) [Bozzo 2002]; 4.5 mM for 2-naphthyl phosphate (pH 5.3, 25°C, SAP2) [Bozzo 2002]; 4.6 mM for diphosphate (pH 5.3, 25°C, SAP2) [Bozzo 2002]; 5 mM for glycerol 3-phosphate (pH 5.3, 25°C, SAP2) [Bozzo 2002]; 5.3 mM for Phenyl phosphate (pH 5.3, 25°C, SAP2) [Bozzo 2002]; 5.3 mM for 1-naphthyl phosphate (pH 5.3, 25°C, SAP2) [Bozzo 2002]; 5.4 mM for GTP (pH 5.3, 25°C, SAP2) [Bozzo 2002]; 5.5 mM for ATP (pH 5.3, 25°C, SAP2) [Bozzo 2002]; 6 mM for 3-phosphoglycerate (pH 5.3, 25°C, SAP2) [Bozzo 2002]; 6.4 mM for 1-naphthyl phosphate (pH 5.3, 25°C, SAP1) [Bozzo 2002]; 8.6 mM for GTP (pH 5.3, 25°C, SAP1) [Bozzo 2002]; 0.16 mM for GTP (pH 5.1, 25°C) [Schenk 2000]; 0.18 mM for 2-naphthyl phosphate (pH 5.1, 25°C) [Schenk 2000]; 0.22 mM for phosphoenolpyruvate (pH 5.1, 25°C) [Schenk 2000]; 0.23 mM for IDP (pH 5.1, 25°C) [Schenk 2000]; 0.5 mM for ATP (pH 5.1, 25°C) [Schenk 2000]; 1.4 mM for ADP (pH 5.1, 25°C) [Schenk 2000]; 1.4 mM for bis-(p-nitrophenyl)phosphate (pH 5.1, 25°C) [Schenk 2000]; 2.5 mM for UTP (pH 5.1, 25°C) [Schenk 2000]; 2.7 mM for pyridoxal 5'-phosphate [Schenk 2000]; 3.4 mM for diphosphate (pH 5.1, 25°C) [Schenk 2000]; 3.4 mM for 1-naphthyl phosphate (pH 5.1, 25°C) [Schenk 2000]; 3.6 mM for GTP (pH 5.1, 25°C) [Schenk 2000]; 4.1 mM for phosphotyrosine (pH 5.1, 25°C) [Schenk 2000]; 7.1 mM for Phenyl phosphate (pH 5.1, 25°C) [Schenk 2000]
Specific activity in Solanum lycopersicum: 246 µmol/min/mg (SAP1) [Bozzo 2002]; 940 µmol/min/mg (SAP2) [Bozzo 2002]; 620 µmol/min/mg [Schenk 2000]; 620 µmol/min/mg (purified enzyme) [Bozzo 2004]
Expression in Solanum lycopersicum: up-regulated (phosphate deficiency increases intracellular and secretory enzyme activity in a concentration-dependent manner. The 50000 Da isoform PAP1 is induced after 2 days of phosphate starvation and the 75000 Da isoform is induced after 16 days of phosphate starvation) [Suen 2015]
Localisation in Solanum lycopersicum: extracellular [Bozzo 2002]; intracellular [Schenk 2000, Bozzo 2004]
Source tissue in Solanum lycopersicum: cell suspension culture [Bozzo 2002, Schenk 2000]; cell culture (phosphate-starved) [Bozzo 2004]; leaf [Bozzo 2006, Suen 2015]; root [Bozzo 2006, Suen 2015]; seedling [Bozzo 2006]; stem [Bozzo 2006]
Post-translational modification in Solanum lycopersicum: glycoprotein [Bozzo 2002, Schenk 2000, Bozzo 2004, Suen 2015]
Subunits in Solanum lycopersicum: dimer (2 * 31000, isoenzyme 1, SDS-PAGE) [Paul 1987]; dimer (alphabeta, 1 * 63000 + 1 * 57000, SDS-PAGE) [Schenk 2000]; dimer (1 * 63000, alpha-subunit, + 1 * 57000, beta-subunit, SDS-PAGE) [Bozzo 2004]; peptide mapping [Bozzo 2004]; heterodimer (1 * 63000 + 1 * 57000, isozyme IAP, SDS-PAGE) [Bozzo 2006]; monomer (1 * 57000, isozyme SAP2, SDS-PAGE) [Bozzo 2006]; monomer (1 * 84000, isozyme SAP1, SDS-PAGE) [Bozzo 2006]; x * 50000, PAP1 exists as 50000 and 75000 isoforms, SDS-PAGE [Suen 2015]; x * 50700, PAP1, calculated from amino acid sequence [Suen 2015]; x * 75000, PAP1 exists as 50000 and 75000 isoforms, SDS-PAGE [Suen 2015]
Molecular weight in Solanum lycopersicum: 31000 Da (2 * 31000, isoenzyme 1, SDS-PAGE) [Paul 1987]; 51000 Da (isoenzyme 1, gel filtration) [Paul 1987]; 57000 Da (alphabeta, 1 * 63000 + 1 * 57000, SDS-PAGE) [Schenk 2000]; 63000 Da (alphabeta, 1 * 63000 + 1 * 57000, SDS-PAGE) [Schenk 2000]; 142000 Da (non-denaturing PAGE, gel filtration) [Schenk 2000]; 57000 Da (1 * 63000, alpha-subunit, + 1 * 57000, beta-subunit, SDS-PAGE) [Bozzo 2004]; 63000 Da (1 * 63000, alpha-subunit, + 1 * 57000, beta-subunit, SDS-PAGE) [Bozzo 2004]; 142000 Da (native PAGE) [Bozzo 2004]; 57000 Da (SAP2, SDS-PAGE) [Bozzo 2006]; 57000 Da (1 * 63000 + 1 * 57000, isozyme IAP, SDS-PAGE) [Bozzo 2006]; 63000 Da (1 * 63000 + 1 * 57000, isozyme IAP, SDS-PAGE) [Bozzo 2006]; 84000 Da (isozyme SAP1, SDS-PAGE) [Bozzo 2006]; 120000 Da (IAP, SDS-PAGE) [Bozzo 2006]; 120000 Da (isozyme IAP, SDS-PAGE) [Bozzo 2006]
pH optimum in Solanum lycopersicum: 3.5-4.5 (isoenzyme 1, hydrolysis of p-nitrophenyl phosphate) [Paul 1987]; 5.3 (isoenzyme SAP1 and SAP2) [Bozzo 2002]; 5.1 [Schenk 2000, Bozzo 2004]
pH range in Solanum lycopersicum: 2.6-6.3 (pH 2.6: about 50% of maximal activity, pH 6.3: about 65% of maximal activity, isoenzyme 1, hydrolysis of p-nitrophenyl phosphate) [Paul 1987]; 4.8-6.5 [Bozzo 2004]
Thermal stability in Solanum lycopersicum: 50 °C (5 min, 20% loss of activity) [Schenk 2000]; 65 °C (5 min, 50% loss of activity) [Schenk 2000]; 70 °C (5 min, 80% loss of activity) [Schenk 2000]; 50 °C (loss of 20% activity after 5 min) [Bozzo 2004]; 65 °C (loss of 50% activity after 5 min) [Bozzo 2004]; 70 °C (loss of 80% activity after 5 min) [Bozzo 2004]
Storage in Solanum lycopersicum: -80°C, purified enzyme is stable for at least 4 months [Schenk 2000]
Purification in Solanum lycopersicum: isoenzyme 1 [Paul 1987]; two secreted acid phosphatases: SAP1 and SAP2 [Bozzo 2002]; intracellular enzyme 476fold to homogeneity from phosphate-starved cell culture by PEG 8000 treatment, adsorption chromatography, gel filtration, and concanavalin A affinity chromatography [Bozzo 2004]
Names used in Solanum lycopersicum: purple acid phosphatase [Bozzo 2002, Schenk 2000, Bozzo 2004, Suen 2015]; SAP1 [Bozzo 2002]; SAP2 [Bozzo 2002]; secreted acid phosphatase [Bozzo 2002, Bozzo 2006]; IAP [Schenk 2000, Bozzo 2004]; intracellular acid phosphatase [Schenk 2000, Bozzo 2004, Bozzo 2006]; PAP [Bozzo 2004]; IAP (isozyme) [Bozzo 2006]; pi-starvation inducible purple acid phosphatase [Bozzo 2006]; PSI purple AP [Bozzo 2006]; SAP1 (isozyme) [Bozzo 2006]; SAP2 (isozyme) [Bozzo 2006]; APase [Suen 2015]; PAP1 [Suen 2015]

Protein in Rattus norvegicus: studied in [Himeno 1989, Himeno 1988, Chen 1988, Anderson 1986, Hara 1984, Hollander 1971, Wright 1972, Igarashi 1968, Krizbai 1997, Vihko 1993, Panara 1994]; Sprague-Dawley rats [Wang 2005]
Substrates and products in Rattus norvegicus: p-nitrophenyl phosphate + H2O -> p-nitrophenol + phosphate [Himeno 1989, Chen 1988, Anderson 1986, Hara 1984, Hollander 1971, Vihko 1993, Panara 1994]; 1-naphthyl phosphate + H2O -> 1-naphthol + phosphate [Chen 1988]; 2-glycerophosphate + H2O -> glycerol + phosphate (enzyme type B) [Chen 1988]; 2-naphthyl phosphate + H2O -> 2-naphthol + phosphate [Chen 1988]; alpha-glycerophosphate + H2O -> glycerol + phosphate (enzyme type B) [Chen 1988]; AMP + H2O -> adenosine + phosphate (enzyme type B) [Chen 1988]; CMP + H2O -> cytidine + phosphate (enzyme type B) [Chen 1988]; D-fructose 6-phosphate + H2O -> D-fructose + phosphate (enzyme type B) [Chen 1988]; FMN + H2O -> ? [Chen 1988, Hollander 1971]; Glucose 6-phosphate + H2O -> Glucose + phosphate (enzyme type B) [Chen 1988]; GMP + H2O -> guanosine + phosphate (enzyme type B) [Chen 1988]; type B enzyme has high affinity for metabolic intermediates and nucleotides, enzyme type A has extremely low affinity for these substrates [Chen 1988]; phosphopyruvate + H2O -> pyruvate + phosphate (enzyme type B) [Chen 1988]; ADP + H2O -> AMP + phosphate (68% of activity with p-nitrophenyl phosphate) [Anderson 1986]; ADP + H2O -> AMP + phosphate (78% of activity with p-nitrophenyl phosphate) [Anderson 1986]; ATP + H2O -> ADP + phosphate (88% of activity with p-nitrophenyl phosphate) [Anderson 1986]; casein + H2O -> ? (3% of activity with p-nitrophenyl phosphate) [Anderson 1986]; CTP + H2O -> CDP + phosphate (77% of activity with p-nitrophenyl phosphate) [Anderson 1986]; diphosphate + H2O -> 2 phosphate (12% of activity with p-nitrophenyl phosphate) [Anderson 1986]; GTP + H2O -> GDP + phosphate (31% of activity with p-nitrophenyl phosphate) [Anderson 1986]; phenyl phosphate + H2O -> phenol + phosphate (37% of activity with p-nitrophenyl phosphate) [Anderson 1986]; phosvitin + H2O -> ? (3% of activity with p-nitrophenyl phosphate) [Anderson 1986]; trimetaphosphate + H2O -> ? (7% of activity with p-nitrophenyl phosphate) [Anderson 1986]; UTP + 2 H2O -> UMP + 2 phosphate (22% of activity with p-nitrophenyl phosphate) [Anderson 1986]; 1-naphthyl phosphate + H2O -> 1-naphthol + phosphate (37% of the activity with p-nitrophenyl phosphate) [Hara 1984]; 2-glycerophosphate + H2O -> glycerol + phosphate [Hara 1984, Hollander 1971, Igarashi 1968]; 4-methylumbelliferyl phosphate + H2O -> 4-methylumbelliferone + phosphate (82% of the activity with p-nitrophenyl phosphate) [Hara 1984]; ADP + H2O -> AMP + phosphate (102% of the activity with p-nitrophenyl phosphate) [Hara 1984]
Substrates and products in Rattus norvegicus: alpha-casein + H2O -> ? [Hara 1984]; ATP + H2O -> ADP + phosphate (175% of the activity with p-nitrophenyl phosphate) [Hara 1984]; casein + H2O -> ? (9% of the activity with p-nitrophenyl phosphate) [Hara 1984]; CDP + H2O -> CMP + phosphate (69% of the activity with p-nitrophenyl phosphate) [Hara 1984]; CTP + H2O -> CDP + phosphate (130% of the activity with p-nitrophenyl phosphate) [Hara 1984]; diphosphate + H2O -> 2 phosphate [Hara 1984]; Glucose 6-phosphate + H2O -> Glucose + phosphate [Hara 1984, Igarashi 1968]; GTP + H2O -> GDP + phosphate (125% of the activity with p-nitrophenyl phosphate) [Hara 1984]; phenolphthalein diphosphate + H2O -> ? (67% of the activity with p-nitrophenyl phosphate) [Hara 1984]; phenolphthalein monophosphate + H2O -> phenolphthalein + phosphate (35% of the activity with p-nitrophenyl phosphate) [Hara 1984]; phenyl phosphate + H2O -> phenol + phosphate (52% of the activity with p-nitrophenyl phosphate) [Hara 1984]; phosphoenolpyruvate + H2O -> pyruvate + phosphate [Hara 1984]; phosphopyruvate + H2O -> pyruvate + phosphate (22% of the activity with p-nitrophenyl phosphate) [Hara 1984]; phosvitin + H2O -> ? (15% of the activity with p-nitrophenyl phosphate) [Hara 1984]; thiamine diphosphate + H2O -> ? (76% of the activity with p-nitrophenyl phosphate) [Hara 1984]; UTP + 2 H2O -> UMP + 2 phosphate (89% of the activity with p-nitrophenyl phosphate) [Hara 1984]; alpha-glycerophosphate + H2O -> glycerol + phosphate [Hollander 1971, Panara 1994]; phenyl phosphate + H2O -> phenol + phosphate [Hollander 1971]; AMP + H2O -> adenosine + phosphate [Igarashi 1968]; D-fructose 1,6-diphosphate + H2O -> ? [Igarashi 1968]; O-phospho-L-Tyr + H2O -> Tyr + phosphate [Vihko 1993]; 1-naphthyl phosphate + H2O -> 1-naphthol + phosphate (12% of the activity with p-nitrophenyl phosphate) [Panara 1994]; 2-glycerophosphate + H2O -> glycerol + phosphate (8% of the activity with p-nitrophenyl phosphate) [Panara 1994]; ATP + H2O -> ADP + phosphate (180% of the activity with p-nitrophenyl phosphate) [Panara 1994]; phenyl phosphate + H2O -> phenol + phosphate (80% of the activity with p-nitrophenyl phosphate) [Panara 1994]; 4-nitrophenyl phosphate + H2O -> 4-nitrophenol + phosphate [Wang 2005]
Metals and ions in Rattus norvegicus: Fe2+ (plus scorbate, increases activity with the substrates AMP, diphosphate and phosphoproteins) [Anderson 1986]; Fe2+ (stimulates dephosphorylation of ATP) [Anderson 1986]; Iron (enzyme contains 1.3 atoms of iron per enzyme molecule) [Anderson 1986]; Fe2+ (0.1-1.0 mM, activation) [Hara 1984]; Iron (contains 2 iron atoms per enzyme molecule) [Hara 1984]; Mg2+ (stimulates) [Panara 1994]; Ni2+ (activates) [Panara 1994]; Zn2+ (activates) [Panara 1994]; Fe3+ (activates) [Wang 2005]
Activators (+) in Rattus norvegicus: ascorbate (plus Fe2+, increases activity with the substrates AMP, diphosphate and phosphoproteins) [Anderson 1986]; ascorbate (maximal activation at 1 mM) [Hara 1984]
Inhibitors (-) in Rattus norvegicus: alloxan (enzyme type A, for enzyme type B the optimal pH is broadened to a higher range) [Chen 1988]; Cu2+ (enzyme type A, enzyme type B is not inhibited) [Chen 1988]; F- (enzyme type B is inhibited, enzyme type A is insensitive) [Chen 1988]; fast blue RR salt (enzyme type A, enzyme type B is not inhibited) [Chen 1988]; Garnet GBC salt (enzyme type A, enzyme type B is not inhibited) [Chen 1988]; HCHO (enzyme type A, enzyme type B is not inhibited) [Chen 1988]; Tartrate (enzyme type A is insensitive) [Chen 1988]; Cu2+ (1 mM) [Anderson 1986]; F- (10 mM) [Anderson 1986]; Fe2+ (0.1 mM, 50% inhibition of hydrolysis of p-nitrophenyl phosphate) [Anderson 1986]; molybdate (10 mM) [Anderson 1986]; Tartrate (tartrate has no effect) [Anderson 1986, Krizbai 1997]; Zn2+ (1 mM) [Anderson 1986]; 2,2'-dipyridine [Hara 1984]; F- [Hara 1984, Hollander 1971]; molybdate [Hara 1984, Hollander 1971]; o-phenanthroline [Hara 1984]; phosphate [Hara 1984, Hollander 1971]; Cu2+ [Hollander 1971, Panara 1994]; Fe2+ [Hollander 1971, Panara 1994]; oxalate [Hollander 1971]; Tartrate (D-(+)-tartrate) [Hollander 1971]; F- (NaF; serum enzyme unlike the enzyme from urine is inhibited only slightly) [Wright 1972]; Tartrate (serum enzyme unlike the enzyme from urine is inhibited only slightly) [Wright 1972]; oxalate (mixed type inhibitor) [Igarashi 1968]; trypan blue [Igarashi 1968]; F- (no inhibition) [Krizbai 1997]; Cd2+ [Panara 1994]; Co2+ (activates) [Panara 1994]; EDTA [Panara 1994]; Hg2+ [Panara 1994]; Pb2+ [Panara 1994]; Sn2+ [Panara 1994]; the enzyme is tartrate-insensitive [Wang 2005]
KM in Rattus norvegicus: 0.45 mM for p-nitrophenyl phosphate [Himeno 1989]; 0.62 mM for ATP [Hara 1984]; 0.87 mM for ADP [Hara 1984]; 1.1 mM for CTP [Hara 1984]; 1.1 mM for UTP [Hara 1984]; 1.2 mM for phosphoenolpyruvate [Hara 1984]; 1.2 mM for phenolphthalein monophosphate [Hara 1984]; 1.3 mM for Phenyl phosphate [Hara 1984]; 1.4 mM for 1-naphthyl phosphate [Hara 1984]; 1.6 mM for Phenolphthalein diphosphate [Hara 1984]; 2 mM for p-nitrophenyl phosphate [Hara 1984]; 2 mM for alpha-casein [Hara 1984]; 2.2 mM for GTP [Hara 1984]; 2.9 mM for thiamine diphosphate [Hara 1984]; 3.6 mM for 4-methylumbelliferyl phosphate [Hara 1984]; 4.2 mM for phosvitin [Hara 1984]; 0.23 mM for p-nitrophenyl phosphate (in presence of 2.5 mM MgCl2) [Panara 1994]; kinetics, recombinant wild-type and mutant enzymes [Wang 2005]
Specific activity in Rattus norvegicus: 241 µmol/min/mg (membrane enzyme) [Himeno 1989]; 341 µmol/min/mg [Himeno 1988]; 530 µmol/min/mg [Anderson 1986]; 106 µmol/min/mg [Hara 1984]; 2620 µmol/min/mg [Vihko 1993]; 11 µmol/min/mg [Panara 1994]
Localisation in Rattus norvegicus: lysosome (membrane) [Himeno 1989]; lysosome [Himeno 1988, Hollander 1971, Wright 1972]; cytoplasm (enzyme type A is confined to the cytoplasm) [Chen 1988]; lysosome (enzyme type B is localized to the organelles, presumably lysosomes, in both soluble form and membrane-bound form) [Chen 1988]; cytoplasm [Krizbai 1997]
Source tissue in Rattus norvegicus: liver [Himeno 1989, Himeno 1988, Chen 1988, Hollander 1971, Igarashi 1968]; heart [Chen 1988]; kidney [Chen 1988]; lens [Chen 1988]; lung [Chen 1988]; pancreas [Chen 1988]; spleen [Chen 1988, Hara 1984, Hollander 1971]; testis [Chen 1988, Panara 1994]; bone [Anderson 1986, Wang 2005]; prostate gland [Hollander 1971, Wright 1972]; serum [Hollander 1971, Wright 1972]; bladder [Wright 1972]; kidney (cortex, medulla, pelvis) [Wright 1972]; seminal vesicle [Wright 1972]; urine [Wright 1972]; brain (predominantly located in the dendrides) [Krizbai 1997]; culture medium [Krizbai 1997]; culture medium (secreted into medium by infected insect cells) [Vihko 1993]; femur [Wang 2005]; tibia [Wang 2005]
Post-translational modification in Rattus norvegicus: glycoprotein (membrane enzyme contains 24.3% carbohydrate consisting of mannose, galactose, fucose, N-acetylglucosamine, N-acetylgalactosamine and N-acetylneuraminic acid in a molar ratio of 38:20:5:36:4:11 respectively) [Himeno 1989]; glycoprotein (11% carbohydrate, composed of mannose, fucose, N-acetylglucosamine and N-acetylgalactosamine in the molar ratio 20:3:11:1, sialic acid not detected) [Himeno 1988]; glycoprotein [Hara 1984]; glycoprotein (N-linked carbohydrates) [Vihko 1993]; no modification [Panara 1994]; glycoprotein (N-glycosylated, detectable by Galanthus nivalis agglutinin) [Wang 2005]
Variants in Rattus norvegicus: N128Q (site-directed mutagenesis, reduced N-glycosylation and slightly shifted pH optimum compared to the wild-type enzyme) [Wang 2005]; N97Q (site-directed mutagenesis, reduced N-glycosylation and slightly shifted pH optimum compared to the wild-type enzyme) [Wang 2005]
Subunits in Rattus norvegicus: tetramer (4 * 67000, SDS-PAGE) [Himeno 1989]; trimer (3 * 48000, SDS-PAGE) [Himeno 1988]; x * 16300, SDS-PAGE [Anderson 1986]; monomer (1 * 33000, SDS-PAGE) [Hara 1984]; x * 46000 + x * 48000, SDS-PAGE [Vihko 1993]; monomer (1 * 67000, SDS-PAGE) [Panara 1994]; monomer (1 * 35000-37000, SDS-PAGE) [Wang 2005]; cathepsin L proteolytically cleaved recombinant wild-type and mutant enzymes show two fragment of 16 and 23 kDa [Wang 2005]
Molecular weight in Rattus norvegicus: 67000 Da (4 * 67000, SDS-PAGE) [Himeno 1989]; 320000 Da (gel filtration) [Himeno 1989]; 48000 Da (3 * 48000, SDS-PAGE) [Himeno 1988]; 133000 Da (gel filtration) [Himeno 1988]; 16300 Da (x * 16300, SDS-PAGE) [Anderson 1986]; 40000 Da (gel filtration) [Anderson 1986]; 32000 Da (gel filtration) [Hara 1984]; 33000 Da (1 * 33000, SDS-PAGE) [Hara 1984]; 100000 Da (sucrose density gradient centrifugation, gel filtration) [Hollander 1971, Igarashi 1968]; 46000 Da (x * 46000 + x * 48000, SDS-PAGE) [Vihko 1993]; 48000 Da (x * 46000 + x * 48000, SDS-PAGE) [Vihko 1993]; 155000 Da (nondenaturing PAGE) [Vihko 1993]; 67000 Da (1 * 67000, SDS-PAGE) [Panara 1994]; 68000 Da (sucrose density gradient centrifugation) [Panara 1994]; 70000 Da (gel filtration) [Panara 1994]
pH optimum in Rattus norvegicus: 5 (hydrolysis of p-nitrophenyl phosphate) [Himeno 1989]; 5-5.8 [Hara 1984]; 4.8-5 (recombinant wild-type and mutant enzymes) [Wang 2005]; 5.8-6 (cathepsin L proteolytically cleaved recombinant wild-type and mutant enzymes) [Wang 2005]
pH range in Rattus norvegicus: 4.3-6.7 [Wang 2005]
Temperature optimum in Rattus norvegicus: 37 °C (assay at) [Wang 2005]
Thermal stability in Rattus norvegicus: 50 °C (1 h, serum enzyme is completely inactivated) [Wright 1972]
Cloning in Rattus norvegicus: expressed in the baculovirus expression system [Vihko 1993]; stable expression of wild-type enzyme in CHO-K1 cells, expression of wild-type and mutant enzymes in Spodopetra frugiperda Sf9 cells using the baculovirus infection system [Wang 2005]
Purification in Rattus norvegicus: membrane enzyme M-APase and three soluble enzyme forms: C-APase I, II and III [Himeno 1989]; native enzyme from bone, recombinant enzyme from CHO-K1 cells, recombinant wild-type and mutant enzymes from Sf9 insect cells by cation exchange chromatography, ammonium sulfate fractionation, hydrophobic interaction chromatography, gel filtration, and heparin affinity chromatography [Wang 2005]
Names used in Rattus norvegicus: PAP [Wang 2005]; purple acid phosphatase [Wang 2005]

Protein in Bos taurus: studied in [Lau 1987a, Lau 1987b, Prus 1983, Lawrence 1981, Andrews 1976, Hollander 1971, Andrews 1973, Chaimovich 1970, Heinrikson 1969, Pinkse 1999, Vincent 1992, Aminova 2017]
Reaction and mechanism in Bos taurus: a phosphate monoester + H2O = an alcohol + phosphate (formation of a covalent phosphoryl-enzyme intermediate, kinetic pattern of a pseudo uni-bi hydrolytic two-step reaction mechanism) [Lau 1987a, Lau 1987b]
Substrates and products in Bos taurus: ADP + H2O -> AMP + phosphate (at 12.9% of the activity with p-nitrophenyl phosphate) [Lau 1987a, Lau 1987b]; ATP + H2O -> ADP + phosphate (at 18.0% of the activity with p-nitrophenyl phosphate) [Lau 1987a, Lau 1987b]; CDP + H2O -> CMP + phosphate (at 6.6% of the activity with p-nitrophenyl phosphate) [Lau 1987a, Lau 1987b]; DL-phosphotyrosine + H2O -> tyrosine + phosphate [Lau 1987a]; GDP + H2O -> GMP + phosphate (at 18.5% of the activity with p-nitrophenyl phosphate) [Lau 1987a, Lau 1987b]; GTP + H2O -> GDP + phosphate (at 15.3% of the activity with p-nitrophenyl phosphate) [Lau 1987a, Lau 1987b]; O-phospho-L-Tyr + H2O -> Tyr + phosphate (at 8.2% of the activity with p-nitrophenyl phosphate) [Lau 1987a, Lau 1987b]; p-nitrophenyl phosphate + H2O -> p-nitrophenol + phosphate [Lau 1987a, Lau 1987b, Prus 1983, Lawrence 1981, Hollander 1971, Andrews 1973, Chaimovich 1970, Heinrikson 1969, Pinkse 1999]; phosphotyrosyl histone + H2O -> histone + phosphate (4.2% of the activity with p-nitrophenyl phosphate) [Lau 1987a, Lau 1987b]; TDP + H2O -> TMP + phosphate (at 10.6% of the activity with p-nitrophenyl phosphate) [Lau 1987a, Lau 1987b]; TTP + H2O -> TDP + phosphate (at 11.3% of the activity with p-nitrophenyl phosphate) [Lau 1987a, Lau 1987b]; 2',3'-AMP + H2O -> ? [Hollander 1971]; 2-glycerophosphate + H2O -> glycerol + phosphate [Hollander 1971]; 5'-AMP + H2O -> adenosine + phosphate [Hollander 1971]; 5'-UMP + H2O -> uridine + phosphate (5% of the activity with p-nitrophenyl phosphate) [Hollander 1971]; alpha-glycerophosphate + H2O -> glycerol + phosphate [Hollander 1971]; FMN + H2O -> ? (68% of the activity with p-nitrophenyl phosphate) [Hollander 1971, Heinrikson 1969]; galactose 6-phosphate + H2O -> galactose + phosphate (39% of the activity with p-nitrophenyl phosphate) [Hollander 1971, Heinrikson 1969]; glucose 1-phosphate + H2O -> glucose + phosphate [Hollander 1971]; phenyl phosphate + H2O -> phenol + phosphate [Hollander 1971, Pinkse 1999]; ATP + H2O -> ADP + phosphate (no activity) [Andrews 1973]; casein + H2O -> ? [Andrews 1973]; diphosphate + H2O -> 2 phosphate [Andrews 1973]; ADP + H2O -> AMP + phosphate (no activity) [Chaimovich 1970]; alpha-glycerophosphate + H2O -> glycerol + phosphate (15% of the activity with p-nitrophenylphosphate) [Chaimovich 1970]; AMP + H2O -> adenosine + phosphate (no activity) [Chaimovich 1970]; D-fructose 6-phosphate + H2O -> D-fructose + phosphate (no activity) [Chaimovich 1970]; dAMP + H2O -> deoxyadenosine + phosphate (5% of the activity with p-nitrophenylphosphate) [Chaimovich 1970]
Substrates and products in Bos taurus: diphosphate + H2O -> 2 phosphate (no activity) [Chaimovich 1970]; glucose 1-phosphate + H2O -> glucose + phosphate (no activity) [Chaimovich 1970]; Glucose 6-phosphate + H2O -> Glucose + phosphate (no activity) [Chaimovich 1970]; GMP + H2O -> guanosine + phosphate (no activity) [Chaimovich 1970]; o-nitrophenyl phosphate + H2O -> o-nitrophenol + phosphate (21% of the activity with p-nitrophenylphosphate) [Chaimovich 1970]; pyridoxal 5'-phosphate + H2O -> pyridoxal + phosphate (5% of the activity with p-nitrophenylphosphate) [Chaimovich 1970]; UMP + H2O -> uridine + phosphate (10% of the activity with p-nitrophenylphosphate) [Chaimovich 1970]; 5'-UMP + H2O -> uridine + phosphate (10% of the activity with p-nitrophenyl phosphate) [Heinrikson 1969]; glucose 1-phosphate + H2O -> glucose + phosphate (14% of the activity with p-nitrophenyl phosphate) [Heinrikson 1969]; glycerophosphate + H2O -> glycerol + phosphate [Aminova 2017]
Metals and ions in Bos taurus: Fe2+ (activates) [Lau 1987a]; Mn2+ (activates) [Lau 1987a]; Zn2+ (activates below 1 mM) [Lau 1987a]; Mg2+ (stimulates) [Prus 1983]; Zn2+ (stimulates) [Prus 1983]; Zn2+ [Chaimovich 1970]
Activators (+) in Bos taurus: Cys (activates) [Lau 1987a]
Inhibitors (-) in Bos taurus: ATP [Lau 1987a]; Co2+ (competitive) [Lau 1987a]; diphosphate [Lau 1987a]; F- (competitive) [Lau 1987a, Hollander 1971]; molybdate (competitive) [Lau 1987a]; phosphate (competitive) [Lau 1987a]; Tartrate (tartrate has no effect) [Lau 1987a]; vanadate (competitive) [Lau 1987a]; Zn2+ (above 1 mM, uncompetitive) [Lau 1987a]; phosphate [Lau 1987b, Lawrence 1981, Hollander 1971, Andrews 1973, Chaimovich 1970]; F- [Prus 1983, Lawrence 1981, Andrews 1973]; NEM [Prus 1983, Chaimovich 1970]; PCMB [Prus 1983, Chaimovich 1970]; Tartrate [Prus 1983, Hollander 1971]; Ag+ [Lawrence 1981, Andrews 1973]; arsenate [Lawrence 1981, Hollander 1971]; Hg2+ [Lawrence 1981, Andrews 1973, Chaimovich 1970]; iodoacetate [Lawrence 1981, Andrews 1973]; molybdate [Lawrence 1981, Hollander 1971]; tungstate [Lawrence 1981]; vanadate [Lawrence 1981]; Cu2+ [Hollander 1971, Andrews 1973]; Fe2+ [Hollander 1971, Andrews 1973]; Mg2+ [Hollander 1971, Heinrikson 1969]; Al3+ [Andrews 1973]; AsO43- [Andrews 1973]; Be2+ [Andrews 1973]; BrO3- [Andrews 1973]; BrO4- [Andrews 1973]; Cd2+ [Andrews 1973]; CrO4- [Andrews 1973]; Fe3+ [Andrews 1973]; IO3- [Andrews 1973]; IO4- [Andrews 1973]; Mn2+ [Andrews 1973, Chaimovich 1970]; P2O74- [Andrews 1973]; S2- [Andrews 1973]; S2O52- [Andrews 1973]; S2O82- [Andrews 1973]; SeO32- [Andrews 1973]; Sn2+ [Andrews 1973]; SO32- [Andrews 1973]; UO22+ [Andrews 1973]; VO3- [Andrews 1973]; WO42- [Andrews 1973]; Zn2+ [Andrews 1973]; p-Nitrophenyl sulfate (inhibits hydrolysis of p-nitrophenyl phosphate) [Chaimovich 1970]; 2-mercaptoethanol [Heinrikson 1969]; F- (nature of the inhibition changes from noncompetitive at pH 6.5 to uncompetitive at pH 5.0) [Pinkse 1999]; molybdate (noncompetitive) [Vincent 1992]; multiple binding sites for tetrahedral oxyanion inhibitors, phosphate and molybdate compete for a common site [Vincent 1992]; phosphate (mixed type inhibitor) [Vincent 1992]

References:
[Lau 1987a] Lau, K.H.W.; Farley, J.R.; Baylink, D.J. Bone acid phosphatase is a neutral pH phosphoryl protein phosphatase (1987), Adv. Protein Phosphatases, 4, 165-198.
[Lau 1987b] Lau, K.H.W.; Freeman, T.K.; Baylink, D.J. Purification and characterization of an acid phosphatase that displays phosphotyrosyl-protein phosphatase activity from bovine cortical bone matrix (1987), J. Biol. Chem., 262, 1389-1397.
[Himeno 1989] Himeno, M.; Koutoku, H.; Ishikawa, T.; Kato, K. Acid phosphatase in rat liver lysosomal membranes: purification and characterization (1989), J. Biochem., 105, 449-456.
[Himeno 1988] Himeno, M.; Koutoku, H.; Tsuji, H.; Kato, K. Purification and characterization of acid phosphatase in rat liver lysosomal contents (1988), J. Biochem., 104, 773-776.
[Chen 1988] Chen, C.H.; Chen., S.C. Evidence of acid phosphatase in the cytoplasm as a distinct entity (1988), Arch. Biochem. Biophys., 262, 427-438.
[Paul 1987] Paul, E.M.; Williamson, V.M. Purification and properties of acid phosphatase-1 from a nematode resistant tomato cultivar (1987), Plant Physiol., 84, 399-403.
[Anderson 1986] Anderson, T.R.; Toverud, S.U. Purification and characterization of purple acid phosphatase from developing rat bone (1986), Arch. Biochem. Biophys., 247, 131-139.
[Hara 1984] Hara, A.; Sawada, H.; Kato, T.; Nakayama, T.; Yamamoto, H.; Matsumoto, Y. Purification and characterization of a purple acid phosphatase from rat spleen (1984), J. Biochem., 95, 67-74.
[Prus 1983] Prus, K.; Wallin, M. Characterization of acid and alkaline phosphatase activity in preparations of tubulin and microtubule-associated proteins (1983), FEBS Lett., 151, 54-58.
[Lawrence 1981] Lawrence, G.L.; van Etten, R.L. The low-molecular-weight acid phosphatase from bovine liver: isolation, amino acid composition, and chemical modification studies (1981), Arch. Biochem. Biophys., 206, 122-131.
[Andrews 1976] Andrews, A.T. Bovine milk phosphatase. III. Purification and characterization of the enzyme (1976), Biochim. Biophys. Acta, 434, 345-353.
[Hollander 1971] Hollander, V.P. Acid phosphatases (1971), The Enzymes, 3rd Ed. (Boyer, P. D. , ed. ), 4, 449-498.
[Wright 1972] Wright, P.J.; Leathwood, P.D.; Plummer, D.T. Enzymes in rat urine acid-phosphatase (1972), Enzymologia, 42, 459-468.
[Andrews 1973] Andrews, A.T.; Pallavicini, C. Bovine milk acid phosphatase. I. Some kinetic studies and other properties using a partially purified preparation (1973), Biochim. Biophys. Acta, 321, 197-209.
[Chaimovich 1970] Chaimovich, H.; Nome, F. Purification and properties of an acid phosphatase from bovine brain (1970), Arch. Biochem. Biophys., 139, 9-16.
[Heinrikson 1969] Heinrikson, R.L. Purification and characterization of a low molecular weight acid phosphatase from bovine liver (1969), J. Biol. Chem., 244, 299-307.
[Igarashi 1968] Igarashi, M.; Hollander, V.P. Acid phosphatase from rat liver. Purification, crystallization, and properties (1968), J. Biol. Chem., 243, 6084-6089.
[Pinkse 1999] Pinkse, M.W.H.; Merkx, M.; Averill, B.A. Fluoride inhibition of bovine spleen purple acid phosphatase: characterization of a ternary enzyme-phosphate-fluoride complex as a model for the active enzyme-substrate-hydroxide complex (1999), Biochemistry, 38, 9926-9936.
[Krizbai 1997] Krizbai, I.; Joo, F.; Pestean, A.; Preil, J.; B¸tcher, H.; Wolff, J.R. Localization and biochemical characterization of acid phosphatase isoforms in the olfactory system of adult rats (1997), Neuroscience, 76, 799-807.
[Vihko 1993] Vihko, P.; Kurkela, R.; Porvari, K.; Herrala, A.; Lindfors, A.; Linsqvist, Y.; Schneider, G. Rat acid phosphatase: overexpression of active, secreted enzyme by recombinant baculovirus-infected insect cells, molecular properties and crystallization (1993), Proc. Natl. Acad. Sci. USA, 90, 799-803.
[Panara 1994] Panara, F.; di Rosa, A.A.; Fagotti, A.; Contenti, S.; Simoncelli, F.; Lorvik, S.; Pascolini, R. Purification and some properties of a Mg2+-activated acid phosphatase from rat testis (1994), Int. J. Biochem., 26, 885-890.
[Vincent 1992] Vincent, J.B.; Crowder, M.W.; Averill, B.A. Multiple binding sites for tetrahedral oxyanion inhibitors of bovine spleen purple acid phosphatase (1992), Biochemistry, 31, 3033-3037.
[Bozzo 2002] Bozzo, G.G.; Raghothama, K.G.; Plaxton, W.C. Purification and characterization of two secreted purple acid phosphatase isozymes from phosphate-starved tomato (Lycopersicon esculentum) cell cultures (2002), Eur. J. Biochem., 269, 6278-6286.
[Schenk 2000] Schenk, G.; Korsinczky, M.L.J.; Hume, D.A.; Hamilton, S.; DeJersey, J. Purple acid phosphatases from bacteria: similarities to mammalian and plant enzymes (2000), Gene, 255, 419-424.
[Wang 2005] Wang, Y.; Norgard, M.; Andersson, G. N-glycosylation influences the latency and catalytic properties of mammalian purple acid phosphatase (2005), Arch. Biochem. Biophys., 435, 147-156.
[Bozzo 2004] Bozzo, G.G.; Raghothama, K.G.; Plaxton, W.C. Structural and kinetic properties of a novel purple acid phosphatase from phosphate-starved tomato (Lycopersicon esculentum) cell cultures (2004), Biochem. J., 377, 419-428.
[Bozzo 2006] Bozzo, G.G.; Dunn, E.L.; Plaxton, W.C. Differential synthesis of phosphate-starvation inducible purple acid phosphatase isozymes in tomato (Lycopersicon esculentum) suspension cells and seedlings (2006), Plant Cell Environ., 29, 303-313.
[Aminova 2017] Aminova, G. Determination of acid phosphatase activity in nervous tissue (2017), Neurosci. Behav. Physiol., 47, 1015-1018 .
[Suen 2015] Suen, P.K.; Zhang, S.; Sun, S.S. Molecular characterization of a tomato purple acid phosphatase during seed germination and seedling growth under phosphate stress (2015), Plant Cell Rep., 34, 981-992 .